Protein lipoylation via endogenous pathway in Enterobacter sp. (strain 638)

Class: Protein modification

Sub-pathway: protein N(6)-(lipoyl)lysine from octanoyl-[acyl-carrier-protein]
Step 1 of 2: Octanoyltransferase, gene lipB (Ent638_1165), UniProt A4W816, EC 2.3.1.181
  octanoyl-[ACP] + L-lysyl-[protein] = N(6)-octanoyl-L-lysyl-[protein] + holo-[ACP] + H(+) [RHEA:17665]
  Location: Cytoplasm
  Function: Catalyzes the transfer of endogenously produced octanoic acid from octanoyl-acyl-carrier-protein onto the lipoyl domains of lipoate-dependent enzymes. Lipoyl-ACP can also act as a substrate although octanoyl-ACP is likely to be the physiological substrate.
  Evidence for the pathway: by sequence model
Step 2 of 2: Lipoyl synthase, gene lipA (Ent638_1163), UniProt A4W814, EC 2.8.1.8
  [[Fe-S] cluster scaffold protein carrying a second [4Fe-4S](2+) cluster] + N(6)-octanoyl-L-lysyl-[protein] + 2 oxidized [2Fe-2S]-[ferredoxin] + 2 S-adenosyl-L-methionine + 4 H(+) = [[Fe-S] cluster scaffold protein] + N(6)-[(R)-dihydrolipoyl]-L-lysyl-[protein] + 4 Fe(3+) + 2 hydrogen sulfide + 2 5'-deoxyadenosine + 2 L-methionine + 2 reduced [2Fe-2S]-[ferredoxin] [RHEA:16585]
  Cofactors: [4Fe-4S] cluster
  Location: Cytoplasm
  Function: Catalyzes the radical-mediated insertion of two sulfur atoms into the C-6 and C-8 positions of the octanoyl moiety bound to the lipoyl domains of lipoate-dependent enzymes, thereby converting the octanoylated domains into lipoylated derivatives.
  Evidence for the pathway: by sequence model
